Platelet Aggregation Inhibitors
Sus scrofa, Comparative Toxicogenomics Database, MeSH D010975

Platelet Aggregation Inhibitors results in decreased metabolism of protein:
- C3, C4 (PMID 18165780)

Effects on cell and tissue processes:
- Platelet Aggregation Inhibitors results in decreased complement activation, in Heart (PMID 18165780)
